Participants:
- (3R)-3-hydroxy-8'-apo-beta-carotenal [(3R)-3-hydroxy-8'-apo-β-carotenal]: CHEBI:53159; formula C30H40O2, charge 0; SMILES CC1=C(/C=C/C(C)=C/C=C/C(C)=C/C=C/C=C(C)/C=C/C=C(\C)C=O)C(C)(C)C[C@H](O)C1
- O2 [dioxygen]: CHEBI:15379; formula O2, charge 0; SMILES O=O
- (2E,4E,6E)-2,6-dimethylocta-2,4,6-trienedial [2,6-dimethylocta-2,4,6-trienedial]: CHEBI:53155; formula C10H12O2, charge 0; SMILES C/C(C=O)=C\C=C\C(C)=C\C=O
- (3R)-all-trans-3-hydroxyretinal: CHEBI:52228; formula C20H28O2, charge 0; SMILES CC1=C(/C=C/C(C)=C/C=C/C(C)=C/C=O)C(C)(C)C[C@H](O)C1
Reaction SMILES (left to right): [H]C(=O)/C(C)=C/C=C/C(C)=C/C=C/C=C(C)/C=C/C=C(C)/C=C/C1=C(C)C[C@@H](O)CC1(C)C.O=O>>[H]C(=O)/C=C(C)/C=C/C=C(\C)C([H])=O.[H]C(=O)/C=C(C)/C=C/C=C(C)/C=C/C1=C(C)C[C@@H](O)CC1(C)C
Status: approved, chemically balanced.

Literature: PMID:15686550

These participants make up RHEA:26418: (3R)-3-hydroxy-8'-apo-beta-carotenal + O2 = (2E,4E,6E)-2,6-dimethylocta-2,4,6-trienedial + (3R)-all-trans-3-hydroxyretinal
